notoamide E (cpd34078) in ModelSEED biochemistry

formula C26H31N3O3, charge 0, mass 433.549; SMILES C=CC(C)(C)c1[nH]c2c3c(ccc2c1C[C@@H]1NC(=O)[C@@H]2CCCN2C1=O)OC(C)(C)C=C3; InChIKey FQFSPHHVEQZCED-OALUTQOASA-N

Synonyms: (3S,8aS)-3-{[7,7-dimethyl-2-(2-methylbut-3-en-2-yl)-1,7-dihydropyrano[2,3-g]indol-3-yl]methyl}hexahydropyrrolo[1,2-a]pyrazine-1,4-dione

MetaCyc CPD-17360; ChEBI 145684

Formed in:
- notoamide S => 2 H+ + notoamide E (rxn40866)
Consumed in:
- NADPH + O2 + H+ + notoamide E => H2O + NADP + notoamide C (rxn45039)
- NADPH + O2 + H+ + notoamide E => H2O + NADP + notoamide D (rxn46513)